Text mining of the figure suggests these Homo sapiens genes: PLEKHF2, RING1, MCAM, TSC22D3, DDIT3, HOMER1, WNK1, IMP3, ERRFI1, LITAF, CREM, SGK1, CREB1, TNFSF13, PITPNB, DIO2, TFRC, BNIPL, JMJD6

Caption: IPA Network. 119 unique probe sets were obtained through correlational analysis by coding UCMS BALB/cJ animals as group one and all other animals as group 2 at the stringent |R|>0.8 cut-off level. The results were uploaded on Ingenuity Pathway Analysis and a significant network centred on the Nfkb gene hub was returned. The Nfkb has been associated with proinflammatory cytokines, such as IL-1beta which have been implicated in the cellular and behavioral effects of stress response and in mood disorders. Regulation of Nfkb has further been suggested to modulate hippocampal neurogenesis. Nodes on the diagram color coded represent reference molecules, with red indicating a positive correlation value and green indicating a negative correlation value.
Paper: Pervasive and opposing effects of Unpredictable Chronic Mild Stress (UCMS) on hippocampal gene expression in BALB/cJ and C57BL/6J mouse strains. Karim Malki, et al. BMC Genomics. 2015;16(1):262. PMC4412144, F3
Pathway figure: IPA Network
